A compound

Properties
- Formula: C18H23BrO2
- Exact mass: 350.0881
- Mol weight: 351.278

The compound described above: 16alpha-Bromo-17beta-estradiol
KEGG compound C14731
Also called: 16alpha-Bromo-1,3,5(10)-estratriene-3,17beta-diol

Cross-references
- CAS: 54982-79-5
- PubChem: 17395730
- ChEBI: 34171
- PDB-CCD: ESZ[PDBj]
- NIKKAJI: J409.862E
